zingiberene synthase
KEGG ortholog K22054
Symbol: ZIS
EC: 4.2.3.65

## Functional classification
- KEGG Orthology (KO) > Not Included in Pathway or Brite > Unclassified: metabolism > Enzymes with EC numbers
- Enzymes > 4. Lyases > 4.2  Carbon-oxygen lyases > 4.2.3  Acting on phosphates > 4.2.3.65  zingiberene synthase

## Cross-references
- GO: 0102884

## References
- Davidovich-Rikanati R et al. Overexpression of the lemon basil alpha-zingiberene synthase gene increases both mono- and sesquiterpene contents in tomato fruit. Plant J 56:228-38 (2008) PMID:18643974
